pathway: Glycerophospholipid metabolism

ModelSEED model template for mycobacteria. Each reaction is followed by the functional roles that bring it into a model.

H2O + L-1-Lysophosphatidylethanolamine <=> Carboxylic acid + Glycerophosphoethanolamine (rxn02450; conditional)
H2O + Glycerophosphoethanolamine => H+ + Glycerol-3-phosphate + Aminoethanol (rxn01073; conditional)
  requires: Glycerophosphoryl diester phosphodiesterase (EC 3.1.4.46) OR Glycerophosphoryl diester phosphodiesterase, periplasmic (EC 3.1.4.46) OR glycerophosphocholine phosphodiesterase (EC 3.1.4.2) OR glycerophosphodiester phosphodiesterase (EC 3.1.4.46)
Aminoethanol => NH3 + Acetaldehyde (rxn00539; conditional)
  requires: Ethanolamine ammonia-lyase heavy chain (EC 4.3.1.7) OR Ethanolamine ammonia-lyase light chain (EC 4.3.1.7)
Acetaldehyde + Aminoethanol <=> Diethanolamine (rxn03682; conditional)
Trolamine <=> Acetaldehyde + Diethanolamine (rxn03683; conditional)
H2O + 1-Phosphatidyl-myo-inositol <=> Carboxylic acid + 1-Acylglycerophosphoinositol (rxn06364; conditional)
Acyl-CoA + 1-Acylglycerophosphoinositol => CoA + Phosphatidylinositol (rxn15902; gapfilling)
S-Adenosyl-L-methionine + Phosphatidyl-N-methylethanolamine <=> S-Adenosyl-homocysteine + H+ + Phosphatidyl-N-dimethylethanolamine (rxn06376; conditional)
S-Adenosyl-L-methionine + Phosphatidyl-N-dimethylethanolamine <=> S-Adenosyl-homocysteine + H+ + Lecithin (rxn05970; conditional)
Sterol + Lecithin <=> 2-Lysolecithin + Steryl ester (rxn06098; conditional)
H2O + 2-Lysolecithin <=> Carboxylic acid + Glycerophosphocholine (rxn01983; conditional)
H2O + Glycerophosphocholine => H+ + Glycerol-3-phosphate + Choline (rxn00758; conditional)
  requires: Glycerophosphoryl diester phosphodiesterase (EC 3.1.4.46) OR Glycerophosphoryl diester phosphodiesterase, periplasmic (EC 3.1.4.46) OR glycerophosphocholine phosphodiesterase (EC 3.1.4.2) OR glycerophosphodiester phosphodiesterase (EC 3.1.4.46)
NAD + Glycerol-3-phosphate <=> NADH + H+ + Glycerone-phosphate (rxn00611; conditional)
  requires: Glycerol-3-phosphate dehydrogenase [NAD(P)+] (EC 1.1.1.94) OR glycerol-3-phosphate dehydrogenase (NAD+) (EC 1.1.1.8) OR glycerol-3-phosphate dehydrogenase [NAD(P)+] (EC 1.1.1.94)
FAD + Glycerol-3-phosphate <=> Glycerone-phosphate + FADH2 (rxn00616; conditional)
  requires: Anaerobic glycerol-3-phosphate dehydrogenase subunit B (EC 1.1.5.3) OR Aerobic glycerol-3-phosphate dehydrogenase (EC 1.1.5.3) OR Anaerobic glycerol-3-phosphate dehydrogenase subunit A (EC 1.1.5.3) OR glycerol-3-phosphate dehydrogenase (EC 1.1.5.3)
NADP + Glycerol-3-phosphate <=> NADPH + H+ + Glycerone-phosphate (rxn00612; conditional)
  requires: Glycerol-3-phosphate dehydrogenase [NAD(P)+] (EC 1.1.1.94) OR glycerol-3-phosphate dehydrogenase [NAD(P)+] (EC 1.1.1.94)
Glycerone-phosphate + Acyl-CoA <=> CoA + Acylglycerone phosphate (rxn05919; conditional)
NAD + DL-Glyceryl 1-phosphate <=> NADH + H+ + Glycerone-phosphate (rxn15545; gapfilling)
NADP + DL-Glyceryl 1-phosphate <=> NADPH + H+ + Glycerone-phosphate (rxn15546; gapfilling)
Acyl-CoA + 1-Acyl-sn-glycero-3-phosphoserine => CoA + ps_BS (rxn15903; gapfilling)
Acyl-CoA + 1-Acyl-sn-glycero-3-phosphoglycerol => CoA + Phosphatidylglycerol (rxn15904; gapfilling)
2 Phosphatidylglycerol <=> Glycerol + Cardiolipin (rxn07267; conditional)
H2O + Cardiolipin <=> Fatty acid + Monolysocardiolipin (rxn15906; gapfilling)
Acyl-CoA + Monolysocardiolipin => CoA + Cardiolipin (rxn15905; gapfilling)
H2O + Phosphoethanolamine <=> Phosphate + NH3 + Acetaldehyde (rxn00538; conditional)
O2 + Glycerol-3-phosphate => H2O2 + Glycerone-phosphate (rxn00614; conditional)
  requires: Alpha-glycerophosphate oxidase (EC 1.1.3.21) OR glycerol-3-phosphate oxidase (EC 1.1.3.21)
H2O + CDPglycerol <=> CMP + 2 H+ + Glycerol-3-phosphate (rxn00620; conditional)
CTP + H+ + Glycerol-3-phosphate <=> PPi + CDPglycerol (rxn00621; conditional)
  requires: Glycerol-3-phosphate cytidylyltransferase (EC 2.7.7.39)
ATP + Choline <=> ADP + H+ + Phosphocholine (rxn00751; conditional)
CTP + H+ + Phosphocholine <=> PPi + CDPcholine (rxn01380; conditional)
CDPcholine + 1,2-Diacyl-sn-glycerol => CMP + H+ + Lecithin (rxn33407; gapfilling)
2-Lysolecithin + Fatty acid => H2O + Lecithin (rxn15169; gapfilling)
2-Lysolecithin + Acyl-CoA <=> CoA + Lecithin (rxn05968; conditional)
3-Lysolecithin + Fatty acid => H2O + Lecithin (rxn15170; gapfilling)
3-Lysolecithin + Acyl-CoA <=> CoA + Lecithin (rxn05969; conditional)
3beta-Hydroxysterol + Lecithin <=> 2-Lysolecithin + Steryl ester (rxn15302; gapfilling)
Acetyl-CoA + Choline <=> CoA + Acetylcholine (rxn00753; conditional)
H2O + Acetylcholine <=> Acetate + H+ + Choline (rxn00754; conditional)
H2O + Phosphocholine <=> Phosphate + Choline (rxn04684; conditional)
ATP + Aminoethanol <=> ADP + H+ + Phosphoethanolamine (rxn01071; conditional)
S-Adenosyl-L-methionine + Phosphoethanolamine <=> S-Adenosyl-homocysteine + H+ + N-Methylethanolamine phosphate (rxn01478; conditional)
S-Adenosyl-L-methionine + N-Methylethanolamine phosphate <=> S-Adenosyl-homocysteine + H+ + Phosphodimethylethanolamine (rxn04681; conditional)
CTP + H+ + Phosphoethanolamine <=> PPi + CDPethanolamine (rxn01479; conditional)
L-Serine + CDPethanolamine <=> CMP + H+ + Serine phosphoethanolamine (rxn01865; conditional)
H2O + Serine phosphoethanolamine <=> L-Serine + H+ + Phosphoethanolamine (rxn02026; conditional)
H2O + Phosphoethanolamine <=> Phosphate + Aminoethanol (rxn04683; conditional)
Geranylgeranyl diphosphate + sn-3-O-(Geranylgeranyl)glycerol 1-phosphate <=> PPi + 2,3-Bis-O-(geranylgeranyl)glycerol 1-phosphate (rxn03114; conditional)
S-Adenosyl-L-methionine + Phosphodimethylethanolamine <=> S-Adenosyl-homocysteine + H+ + Phosphocholine (rxn04682; conditional)
H+ + Glycerol-3-phosphate + Acyl-CoA <=> CoA + 1-Acyl-sn-glycerol 3-phosphate (rxn05901; conditional)
NADP + 1-Acyl-sn-glycerol 3-phosphate <=> NADPH + 2 H+ + Acylglycerone phosphate (rxn06233; conditional)
  requires: acylglycerone-phosphate reductase (EC 1.1.1.101)
Glycerol-3-phosphate + Acyl-CoA <=> CoA + 2-Acyl-sn-glycerol 3-phosphate (rxn07173; conditional)
Glycerol-3-phosphate + Geranylgeranyl diphosphate <=> PPi + sn-3-O-(Geranylgeranyl)glycerol 1-phosphate (rxn11998; conditional)
H2O + 3-Lysolecithin <=> Glycerophosphocholine + Fatty acid (rxn15365; gapfilling)
H+ + 5-Methylthioadenosine + Diacylglycerylhomoserine => S-Adenosyl-L-methionine + 1,2-Diacyl-sn-glycerol (rxn15942; gapfilling)
3 S-Adenosyl-L-methionine + Diacylglycerylhomoserine <=> 3 S-Adenosyl-homocysteine + 3 H+ + Diacylglyceryl-N,N,N-trimethylhomoserine (rxn15943; gapfilling)
CTP + 1,2-Diacyl-sn-glycerol <=> H+ + CDP + 1,2-diacyl-sn-glycerol 3-phosphate (rxn16789; gapfilling)
L-Serine + CDP-2,3-bis-O-(geranylgeranyl)-sn-glycerol => CMP + H+ + archaetidylserine (rxn25971; gapfilling)
H2O + Lecithin => H+ + Phosphocholine + 1,2-Diacyl-sn-glycerol (rxn33778; gapfilling)